Caption: Phenylpropanoid pathway leading to lignin synthesis was obtained from the KEGG database of ramie []. Blue indicates the phenylpropanoid pathway; orange indicates the lignin-specific synthetic pathway; green indicates the downstream pathway of lignin synthesis; gold indicates the shunt pathway of lignin monomer synthesis.
Paper: Correlation Analysis of Lignin Accumulation and Expression of Key Genes Involved in Lignin Biosynthesis of Ramie (Boehmeria nivea). Yinghong Tang, et al. Genes (Basel). 2019 May;10(5):389. PMC6562848, F1
Pathway figure: Phenylpropanoid pathway leading to lignin synthesis was obtained from the KEGG database of ramie
